KEAP1 (kelch-like ECH-associated protein 1)
Signalling relations curated in SPIKE. Organism: Homo sapiens.

- Upstream: PRKCG inhibits (-) the regulation of NFE2L2 by KEAP1 by phosphorylation, acting on KEAP1 [Huang 2002, PMID 12198130]
- Downstream: KEAP1 inhibits (-) GABPA [Kong 2009, PMID 19114066]
- Downstream: KEAP1 inhibits (-) NFE2L2 by physical interaction [Li 2008, PMID 18694732] [Singh 2006, PMID 17020408]
- Interacts with: TENT5A (IP) [PMID 15231748, 16713569]; GABARAPL2 [PMID 20562859]; MAP1LC3B [PMID 20562859]; MAP1LC3A [PMID 20562859]; BPTF (Y2H) [PMID 15379550]; ETF1 (IP) [PMID 16189514]; NFE2L2 [PMID 16888629]; GABARAPL1 [PMID 20562859]